Glycerophospholipid metabolism in Kluyveromyces lactis NRRL Y-1140
Subsystem of OptFlux repository model iOD907, a genome-scale metabolic model of Kluyveromyces lactis NRRL Y-1140. It holds 33 reactions and 24 genes.

reaction | equation | compartment | EC | gene rule | PMID
00646: R02055 C3 (Phosphatidylserine=>Phosphatidylethanolamine+CO2) | C02737 Phosphatidylserine → C00011 CO2 + C00350 Phosphatidylethanolamine | cytoplasmic | 4.1.1.65 | PSD1_KLULA_KLLA0D08096g | -
00541: R02056 C3 (S-Adenosyl-L-methionine+Phosphatidylethanolamine=>S-Adenosyl-L-homocysteine+Phosphatidyl-N-methylethanolamine) | C00350 Phosphatidylethanolamine + C00019 S-Adenosyl-L-methionine → C01241 Phosphatidyl-N-methylethanolamine + C00021 S-Adenosyl-L-homocysteine | cytoplasmic | 2.1.1.17 | OPI3_KLULA_KLLA0B14234g or PEM1_KLULA_KLLA0F18282g | -
00932: R03424 C3 (S-Adenosyl-L-methionine+Phosphatidyl-N-methylethanolamine=>S-Adenosyl-L-homocysteine+Phosphatidyl-N-dimethylethanolamine) | C01241 Phosphatidyl-N-methylethanolamine + C00019 S-Adenosyl-L-methionine → C04308 Phosphatidyl-N-dimethylethanolamine + C00021 S-Adenosyl-L-homocysteine | cytoplasmic | 2.1.1.16, 2.1.1.71 | OPI3_KLULA_KLLA0B14234g | -
01021: R01320 C3 (S-Adenosyl-L-methionine+Phosphatidyl-N-dimethylethanolamine=>S-Adenosyl-L-homocysteine+Phosphatidylcholine) | C04308 Phosphatidyl-N-dimethylethanolamine + C00019 S-Adenosyl-L-methionine → C00157 Phosphatidylcholine + C00021 S-Adenosyl-L-homocysteine | cytoplasmic | 2.1.1.16, 2.1.1.71 | OPI3_KLULA_KLLA0B14234g | -
01840: R01310 C3 (Phosphatidylcholine+H2O+H+=>Phosphatidate+Choline) | C00001 H2O + C00157 Phosphatidylcholine + C00080 H+ → C00114 Choline + C00416 Phosphatidate | cytoplasmic | 3.1.4.4 | SPO14_KLULA_KLLA0F21274g | -
00295: R01021 C3 (ATP+Choline=>ADP+Cholinephosphate) | C00002 ATP + C00114 Choline → C00588_Choline phosphate_C5H15NO4P + C00008 ADP | cytoplasmic | 2.7.1.32 | CKI1_KLULA_KLLA0D16500g | -
00651: R01890 C3 (CTP+Cholinephosphate=>Diphosphate+CDP-choline+H+) | C00063 CTP + C00588_Choline phosphate_C5H15NO4P → C00013 Diphosphate + C00307 CDP-choline + C00080 H+ | cytoplasmic | 2.7.7.15 | PCT1_KLULA_KLLA0E16611g | -
00066: R00842 C3 (Glyceronephosphate+NADH+H+=>sn-Glycerol3-phosphate+NAD+) | C00111_Glycerone phosphate_C3H7O6P + C00004 NADH + C00080 H+ → C00093_sn-Glycerol 3-phosphate_C3H9O6P + C00003 NAD+ | cytoplasmic | 1.1.1.8, 1.1.1.94 | GPD1_KLULA_KLLA0C04004g | -
01254: R01470 C3 (sn-glycero-3-Phosphoethanolamine+H2O<=>Ethanolamine+sn-Glycerol3-phosphate) | C00001 H2O + C01233 sn-glycero-3-Phosphoethanolamine ⇌ C00093_sn-Glycerol 3-phosphate_C3H9O6P + C00189 Ethanolamine | cytoplasmic | 3.1.4.2, 3.1.4.46 | GDE1_KLULA_KLLA0F00660g or YPL206C_KLULA_KLLA0B02464g | -
01796: R01468 C3 (ATP+Ethanolamine=>ADP+Ethanolaminephosphate) | C00189 Ethanolamine + C00002 ATP → C00346_Ethanolamine phosphate_C2H8NO4P + C00008 ADP | cytoplasmic | 2.7.1.82 | CKI1_KLULA_KLLA0D16500g | -
00579: R02038 C3 (CTP+Ethanolaminephosphate=>Diphosphate+CDP-ethanolamine) | C00063 CTP + C00346_Ethanolamine phosphate_C2H8NO4P → C00570 CDP-ethanolamine + C00013 Diphosphate | cytoplasmic | 2.7.7.14 | MUQ1_KLULA_KLLA0C18139g | -
01399: R02057 C3 (CDP-ethanolamine+1,2-Diacyl-sn-glycerol=>CMP+Phosphatidylethanolamine) | C00570 CDP-ethanolamine + C00641 1,2-Diacyl-sn-glycerol → C00055 CMP + C00350 Phosphatidylethanolamine | cytoplasmic | 2.7.8.1 | CPT1_KLULA_KLLA0F24354g | -
00663: R04480 C3 (Phosphatidylethanolamine+CoA=>1-Acyl-sn-glycero-3-phosphoethanolamine+Acyl-CoA) | C00010 CoA + C00350 Phosphatidylethanolamine → C04438 1-Acyl-sn-glycero-3-phosphoethanolamine + C00040 Acyl-CoA | cytoplasmic | 2.3.1.23 | ALE1_KLULA_KLLA0F20163g or TAZ1_KLULA_KLLA0B10978g | -
00664: R01318 C3 (Acyl-CoA+1-Acyl-sn-glycero-3-phosphocholine=>CoA+Phosphatidylcholine+H+) | C00040 Acyl-CoA + C04230 1-Acyl-sn-glycero-3-phosphocholine → C00010 CoA + C00157 Phosphatidylcholine + C00080 H+ | cytoplasmic | 2.3.1.23 | ALE1_KLULA_KLLA0F20163g or TAZ1_KLULA_KLLA0B10978g | -
00555: R02756 C3 (Acylglyceronephosphate+NADPH+H+=>1-Acyl-sn-glycerol3-phosphate+NADP+) | C00005 NADPH + C00080 H+ + C03372_Acylglycerone phosphate_C4H6O7PR → C00006 NADP+ + C00681_1-Acyl-sn-glycerol 3-phosphate_C4H8O7PR | cytoplasmic | 1.1.1.101 | AYR1_KLULA_KLLA0F04455g | -
01201: R09034 C3 (Acyl-CoA+1-Acylglycerophosphoinositol<=>CoA+1-Phosphatidyl-D-myo-inositol) | C00040 Acyl-CoA + C03819 1-Acylglycerophosphoinositol ⇌ C00010 CoA + C01194 1-Phosphatidyl-D-myo-inositol | cytoplasmic | 2.3.1.23 | ALE1_KLULA_KLLA0F20163g or TAZ1_KLULA_KLLA0B10978g | -
01205: R09037 C3 (Acyl-CoA+Monolysocardiolipin<=>CoA+Cardiolipin) | C00040 Acyl-CoA + C18129 Monolysocardiolipin ⇌ C00010 CoA + C05980 Cardiolipin | cytoplasmic | 2.3.1.23 | ALE1_KLULA_KLLA0F20163g or TAZ1_KLULA_KLLA0B10978g | -
00689: R01013 C3 (Acyl-CoA+Glyceronephosphate=>CoA+Acylglyceronephosphate) | C00040 Acyl-CoA + C00111_Glycerone phosphate_C3H7O6P → C00010 CoA + C03372_Acylglycerone phosphate_C4H6O7PR | cytoplasmic | 2.3.1.42 | GPT2_KLULA_KLLA0F16104g or SCT1_KLULA_KLLA0B10538g | -
01422: R03416 C3 (1-Acyl-sn-glycero-3-phosphoethanolamine+H2O=>Fattyacid+sn-glycero-3-Phosphoethanolamine) | C00001 H2O + C04438 1-Acyl-sn-glycero-3-phosphoethanolamine → C01233 sn-glycero-3-Phosphoethanolamine + C00162_Fatty acid_CHO2R | cytoplasmic | 3.1.1.5 | NTE1_KLLA0B05225g or PLB_KLLA0C05940g or SPO1_KLULA_KLLA0F12232g | -
01845: R02051 C3 (Phosphatidylethanolamine+H2O=>Ethanolamine+Phosphatidate) | C00001 H2O + C00350 Phosphatidylethanolamine → C00189 Ethanolamine + C00416 Phosphatidate | cytoplasmic | 3.1.4.4 | SPO14_KLULA_KLLA0F21274g | -
01193: R01799 C3 (CTP+Phosphatidate=>Diphosphate+CDP-diacylglycerol) | C00063 CTP + C00416 Phosphatidate → C00269 CDP-diacylglycerol + C00013 Diphosphate | cytoplasmic | 2.7.7.41 | CDS1_KLULA_KLLA0F24640g | -
01797: R09944 C3 (CTP+1,2-Diacyl-sn-glycerol<=>CDP+Phosphatidate) | C00063 CTP + C00641 1,2-Diacyl-sn-glycerol ⇌ C00112 CDP + C00416 Phosphatidate | cytoplasmic | 2.7.1.174 | DGK1_KLULA_KLLA0F08635g | -
01418: R01321 C3 (CDP-choline+1,2-Diacyl-sn-glycerol=>CMP+Phosphatidylcholine) | C00307 CDP-choline + C00641 1,2-Diacyl-sn-glycerol → C00055 CMP + C00157 Phosphatidylcholine | cytoplasmic | 2.7.8.2 | CPT1_KLULA_KLLA0F24354g | -
00647: R02055 C4 (Phosphatidylserine=>Phosphatidylethanolamine+CO2) | C02737 Phosphatidylserine → C00011 CO2 + C00350 Phosphatidylethanolamine | mitochondrial | 4.1.1.65 | PSD1_KLULA_KLLA0D08096g | -
01063: R00848 C3 (Glyceronephosphate+FADH2=>sn-Glycerol3-phosphate+FAD) | C00111_Glycerone phosphate_C3H7O6P + C01352 FADH2 → C00093_sn-Glycerol 3-phosphate_C3H9O6P + C00016 FAD | cytoplasmic | 1.1.5.3 | GUT2_KLULA_KLLA0A00418g | -
01436: R03417 C3 (2-Acyl-sn-glycero-3-phosphoethanolamine+H2O=>Fattyacid+sn-glycero-3-Phosphoethanolamine) | C00001 H2O + C05973 2-Acyl-sn-glycero-3-phosphoethanolamine → C01233 sn-glycero-3-Phosphoethanolamine + C00162_Fatty acid_CHO2R | cytoplasmic | 3.1.1.5 | NTE1_KLLA0B05225g or PLB_KLLA0C05940g or SPO1_KLULA_KLLA0F12232g | -
01686: R01799 C4 (CTP+Phosphatidate=>Diphosphate+CDP-diacylglycerol) | C00063 CTP + C00416 Phosphatidate → C00013 Diphosphate + C00269 CDP-diacylglycerol | mitochondrial | 2.7.7.41 | CDS1_KLULA_KLLA0F24640g | -
01405: R01801 C4 (CDP-diacylglycerol+sn-Glycerol3-phosphate=>CMP+Phosphatidylglycerophosphate) | C00269 CDP-diacylglycerol + C00093_sn-Glycerol 3-phosphate_C3H9O6P → C03892 Phosphatidylglycerophosphate + C00055 CMP | mitochondrial | 2.7.8.5 | PGS1_KLULA_KLLA0A08580g | -
00176: R02029 C4 (Phosphatidylglycerophosphate+H2O=>Phosphatidylglycerol+Orthophosphate) | C00001 H2O + C03892 Phosphatidylglycerophosphate → C00344 Phosphatidylglycerol + C00009 Orthophosphate | mitochondrial | 3.1.3.27 | GEP4_KLULA_KLLA0E16633g | -
01454: R07390 C4 (2Phosphatidylglycerol<=>Cardiolipin+Glycerol) | 2 C00344 Phosphatidylglycerol ⇌ C00116 Glycerol + C05980 Cardiolipin | mitochondrial | - | - | -
00096: R09038 C4 (Cardiolipin+H2O<=>Monolysocardiolipin+Fattyacid) | C00001 H2O + C05980 Cardiolipin ⇌ C00162_Fatty acid_CHO2R + C18129 Monolysocardiolipin | mitochondrial | - | - | -
01740: R02746 C3 (1-Acyl-sn-glycero-3-phosphocholine+H2O=>sn-glycero-3-Phosphocholine+Fattyacid) | C00001 H2O + C04230 1-Acyl-sn-glycero-3-phosphocholine → C00162_Fatty acid_CHO2R + C00670 sn-glycero-3-Phosphocholine | cytoplasmic | 3.1.1.5 | NTE1_KLLA0B05225g or PLB_KLLA0C05940g or SPO1_KLULA_KLLA0F12232g | -
01382: R01030 C3 (sn-glycero-3-Phosphocholine+H2O=>Choline+sn-Glycerol3-phosphate) | C00001 H2O + C00670 sn-glycero-3-Phosphocholine → C00114 Choline + C00093_sn-Glycerol 3-phosphate_C3H9O6P | cytoplasmic | 3.1.4.2, 3.1.4.46 | GDE1_KLULA_KLLA0F00660g or YPL206C_KLULA_KLLA0B02464g | -

Genes: GPD1_KLULA_KLLA0C04004g, GEP4_KLULA_KLLA0E16633g, CKI1_KLULA_KLLA0D16500g, OPI3_KLULA_KLLA0B14234g, PEM1_KLULA_KLLA0F18282g, AYR1_KLULA_KLLA0F04455g, MUQ1_KLULA_KLLA0C18139g, PSD1_KLULA_KLLA0D08096g, PCT1_KLULA_KLLA0E16611g, ALE1_KLULA_KLLA0F20163g, TAZ1_KLULA_KLLA0B10978g, GPT2_KLULA_KLLA0F16104g, SCT1_KLULA_KLLA0B10538g, GUT2_KLULA_KLLA0A00418g, CDS1_KLULA_KLLA0F24640g, GDE1_KLULA_KLLA0F00660g, YPL206C_KLULA_KLLA0B02464g, CPT1_KLULA_KLLA0F24354g, PGS1_KLULA_KLLA0A08580g, NTE1_KLLA0B05225g, PLB_KLLA0C05940g, SPO1_KLULA_KLLA0F12232g, DGK1_KLULA_KLLA0F08635g, SPO14_KLULA_KLLA0F21274g